Cowden syndrome
KEGG disease H01222
Category: Congenital malformation

Cowden syndrome (CS) is an autosomal dominant inherited cancer syndrome characterized by benign and malignant breast, thyroid, and endometrial neoplasias in addition to cutaneous findings and macrocephaly. Germ line PTEN mutations have been found in 85% of those with CS. A large heterogeneous group of individuals with Cowden-like syndrome, who have various combinations of Cowden syndrome features but who do not meet Cowden syndrome diagnostic criteria, have PTEN mutations less than 10% of the time. In the absence of germline PTEN mutations, approximately 10% of individuals with Cowden syndrome or Cowden-like syndrome harbor germline succinate dehydrogenase variants SDHB and SDHD.

Genes
  (CWS1) PTEN (phosphatase and tensin homolog)
  (CWS2) SDHB (succinate dehydrogenase complex iron sulfur subunit B)
  (CWS3) SDHD (succinate dehydrogenase complex subunit D)
  (CWS4) KLLN (killin, p53 regulated DNA replication inhibitor)
  (CWS5) PIK3CA (phosphatidylinositol-4,5-bisphosphate 3-kinase catalytic subunit alpha)
  (CWS6) AKT1 (AKT serine/threonine kinase 1)
  (CWS7) SEC23B (SEC23 homolog B, COPII component)

Pathways
  PI3K-Akt signaling pathway (hsa04151)

Networks
  PI3K signaling (nt06530)

Parent group
  PTEN hamartoma tumor syndrome

Classification
  Human diseases in ICD-11 classification > 20 Developmental anomalies > Multiple developmental anomalies or syndromes > LD2D  Phakomatoses or hamartoneoplastic syndromes
  Pathway-based classification of diseases > Signal transduction > nt06530  PI3K signaling

Cross-references
  ICD-11: LD2D.Y
  MeSH: D006223
  OMIM: 158350 612359 615106 615107 615108 615109 616858

References
  Celebi JT et al. Phenotypic findings of Cowden syndrome and Bannayan-Zonana syndrome in a family associated with a single germline mutation in PTEN. J Med Genet 36:360-4 (1999) PMID:10353779 [PTEN]
  Ni Y et al. Germline mutations and variants in the succinate dehydrogenase genes in Cowden and Cowden-like syndromes. Am J Hum Genet 83:261-8 (2008) PMID:18678321 [SDHB, SDHD]
  Bennett KL et al. Germline epigenetic regulation of KILLIN in Cowden and Cowden-like syndrome. JAMA 304:2724-31 (2010) PMID:21177507 [KLLN]
  Orloff MS et al. Germline PIK3CA and AKT1 mutations in Cowden and Cowden-like syndromes. Am J Hum Genet 92:76-80 (2013) PMID:23246288 [PIK3CA, AKT1]
  Yehia L et al. Germline Heterozygous Variants in SEC23B Are Associated with Cowden Syndrome and Enriched in Apparently Sporadic Thyroid Cancer. Am J Hum Genet 97:661-76 (2015) PMID:26522472 [SEC23B]
